RAB40C: innate immunity interactions
Curated in InnateDB. Organism: Homo sapiens.

- RAB40C physically interacts with CUL5 (physical interaction). anti tag coimmunoprecipitation, kidney cell line, PMID 15601820
- RAB40C physically interacts with TCEB1 (physical interaction). anti tag coimmunoprecipitation, kidney cell line, PMID 15601820
- RAB40C physically interacts with TCEB2 (physical interaction). anti tag coimmunoprecipitation, kidney cell line, PMID 15601820